antimycin biosynthesis

Organisms with evidence: not recorded in this copy
Source: MetaCyc
The source copy stores no step order; order and directions below are inferred from shared metabolites.

Steps:
1. antimycin intermediate 3-[AntD polyketide synthase] + NADPH + H+ => antimycin intermediate 4-[AntD polyketide synthase] + NADP+ (EC 1.1.1.-; RXN-23206)
   enzyme: antimycin intermediate C8-ketoreductase, gene not recorded
   follows step 4
2. antimycin intermediate 4-[AntD polyketide synthase] => a C8-hydroxy antimycin + a holo [AntD polyketide synthase] (RXN-23207)
   enzyme: antimycin polyketide synthase thioesterase domain, gene not recorded
3. a (2E)-2-enoyl-CoA + CO2 + NADPH => a 2-carboxy-CoA + NADP+ (EC 1.3.1.-; RXN-23204)
   enzyme: (2E)-2-enoyl-CoA reductase, gene not recorded
4. antimycin intermediate 2-[AntC non-ribosomal peptide synthase] + a 2-carboxy-CoA + a holo [AntD polyketide synthase] + H+ => antimycin intermediate 3-[AntD polyketide synthase] + an [AntC non-ribosomal peptide synthase] + coenzyme A + CO2 (RXN-23205)
   enzyme: antimycin polyketide synthase, gene not recorded
   follows step 6, 2
5. pyruvate + an [AntC non-ribosomal peptide synthase] + ATP => pyruvoyl-[AntC non-ribosomal peptide synthase] + AMP + diphosphate (EC 6.2.1.-; RXN-23201)
   enzyme: AntC non-ribosomal peptide synthase module 2, gene not recorded
   follows step 6
6. antimycin intermediate 1-[AntC non-ribosomal peptide synthase] + pyruvoyl-[AntC non-ribosomal peptide synthase] + NADPH + H+ => antimycin intermediate 2-[AntC non-ribosomal peptide synthase] + an [AntC non-ribosomal peptide synthase] + NADP+ (RXN-23202)
   enzyme: AntC non-ribosomal peptide synthase module 2, gene not recorded
   follows step 11
7. L-threonine + an [AntC non-ribosomal peptide synthase] + ATP => an L-threonyl-[AntC non-ribosomal peptide synthase] + AMP + diphosphate (EC 6.2.1.70; RXN-23199)
   enzyme: AntC non-ribosomal peptide synthase module 1, gene not recorded
   follows step 4
8. an anthraniloyl-[AntG acyl-carrier protein] + oxygen + NADPH + H+ => a 1,2-epoxyanthraniloyl-[AntG acyl-carrier protein] + H2O + NADP+ (EC 1.14.13.-; RXN-23196)
   enzyme: anthraniloyl-[acp] 1,2-epoxidase, gene not recorded
   follows step 12
9. a 1,2-epoxyanthraniloyl-[AntG acyl-carrier protein] => 3-aminosalicyl-[AntG acyl-carrier protein] (RXN-23197; spontaneous)
10. 3-aminosalicyl-[AntG acyl-carrier protein] + an N10-formyltetrahydrofolate => 3-formamidosalicyl-[AntG acyl-carrier protein] + a tetrahydrofolate (EC 2.1.2.-; RXN-23203)
   enzyme: 3-aminosalicyl-[acp] formyltransferase, gene not recorded
11. 3-formamidosalicyl-[AntG acyl-carrier protein] + an L-threonyl-[AntC non-ribosomal peptide synthase] => antimycin intermediate 1-[AntC non-ribosomal peptide synthase] + a holo [AntG acyl-carrier protein] + H+ (RXN-23200)
   enzyme: AntC non-ribosomal peptide synthase module 1, gene not recorded
   follows step 7
12. anthranilate + a holo [AntG acyl-carrier protein] + ATP => an anthraniloyl-[AntG acyl-carrier protein] + diphosphate + AMP (EC 6.2.1.-; RXN-23195)
   enzyme: anthranilate:acyl-carrier protein ligase, gene not recorded
13. an acyl-CoA + a C8-hydroxy antimycin => an antimycin + coenzyme A (EC 2.3.1.M107; RXN-23194)
   enzyme: antimyciin acyltransferase, gene not recorded
   follows step 2

Identifier: PWY-8374
Pathway class: Antibiotic Biosynthesis
Expected taxonomic range: Streptomyces
